Deactivation of photoactivated rhodopsin (RHO) by rhodopsin kinase GRK1 and S-arrestin (SAG) in rod photoreceptors (Human)
Organism: Homo sapiens
Type: Gene Ontology causal activity model

Activities:
1. rhodopsin kinase activity, enabled by GRK1 [direct assay: PMID 15946941]
   input: RHO [PMID 15946941]
   occurs in: photoreceptor outer segment (part of retinal rod cell) [GO_REF:0000024]
   part of: negative regulation of opsin-mediated signaling pathway (part of desensitization of G protein-coupled receptor signaling pathway (part of photoresponse recovery)) [PMID 15946941]
   provides input for step 2 (SAG protein sequestering activity) [direct assay: PMID 28753425]

2. protein sequestering activity, enabled by SAG [direct assay: PMID 26200343]
   input: RHO [PMID 26200343]
   occurs in: photoreceptor outer segment (part of retinal rod cell) [PMID 3720866]
   part of: negative regulation of opsin-mediated signaling pathway (part of desensitization of G protein-coupled receptor signaling pathway (part of photoresponse recovery)) [PMID 26200343]
   directly negatively regulates (-) step 3 (RHO G protein-coupled photoreceptor activity) [sequence similarity: GO_REF:0000024]

3. G protein-coupled photoreceptor activity, enabled by RHO [sequence similarity: GO_REF:0000024]
   input: GNAT1 [GO_REF:0000024]
   occurs in: rod photoreceptor disc membrane (part of retinal rod cell) [PMID 25664179]
   part of: transducin-mediated opsin signaling pathway (part of absorption of visible light (part of visual perception)) [GO_REF:0000024]

Gene products: GNAT1, GRK1, RHO, SAG